Bile acid biosynthesis in Bifidobacterium longum

Class: Lipid metabolism

Member: Bile salt hydrolase/transferase, gene bsh, UniProt Q9KK62, EC 2.3.1.-, 3.5.1.74, 3.5.1.24, 3.5.1.-
  glycocholate + H2O => cholate + glycine [RHEA:19353] PMID:10831430, PMID:16905539
  glycodeoxycholate + H2O => deoxycholate + glycine [RHEA:47552] PMID:10831430, PMID:16905539
  glycochenodeoxycholate + H2O => chenodeoxycholate + glycine [RHEA:47112] PMID:10831430, PMID:16905539
  taurocholate + H2O => cholate + taurine [RHEA:47108] PMID:10831430, PMID:16905539
  taurodeoxycholate + H2O => deoxycholate + taurine [RHEA:47556] PMID:10831430, PMID:16905539
  taurochenodeoxycholate + H2O => chenodeoxycholate + taurine [RHEA:16309] PMID:10831430, PMID:16905539
  an L-alpha-amino acid + cholate => an N-choloyl-L-alpha-amino acid + H2O [RHEA:79087]
  an L-alpha-amino acid + taurocholate => an N-choloyl-L-alpha-amino acid + taurine [RHEA:79091]
  cholate + L-alanine => L-alanocholate + H2O [RHEA:79131]
  taurocholate + L-alanine => L-alanocholate + taurine [RHEA:79135]
  cholate + L-serine => L-serocholate + H2O [RHEA:79139]
  taurocholate + L-serine => L-serocholate + taurine [RHEA:79143]
  cholate + L-histidine => L-histidocholate + H2O [RHEA:79099]
  taurocholate + L-histidine => L-histidocholate + taurine [RHEA:79103]
  Regulation: Hydrolase activity is competitively inhibited by the products cholate (CA) and deoxycholate (DCA), and by phenylacetate and 4-aminophenylacetate. Penicillin V and penicillin G show mixed inhibition (PubMed:16905539). Strongly inhibited by thiol enzyme inhibitors in vitro (PubMed:10831430).
  Evidence for the pathway: curator inference (PMID:10831430)
